L-valine biosynthesis in Tremblaya princeps

Class: Amino-acid biosynthesis

Sub-pathway: L-valine from pyruvate
Step 2 of 4: Ketol-acid reductoisomerase (NADP(+)), gene ilvC, UniProt Q8KTR6, EC 1.1.1.86
  (2R)-2,3-dihydroxy-3-methylbutanoate + NADP(+) = (2S)-2-acetolactate + NADPH + H(+) [RHEA:22068]
  (2R,3R)-2,3-dihydroxy-3-methylpentanoate + NADP(+) = (S)-2-ethyl-2-hydroxy-3-oxobutanoate + NADPH + H(+) [RHEA:13493]
  Cofactors: Mg(2+)
  Function: Involved in the biosynthesis of branched-chain amino acids (BCAA). Catalyzes an alkyl-migration followed by a ketol-acid reduction of (S)-2-acetolactate (S2AL) to yield (R)-2,3-dihydroxy-isovalerate. In the isomerase reaction, S2AL is rearranged via a Mg-dependent methyl migration to produce 3-hydroxy-3-methyl-2-ketobutyrate (HMKB). In the reductase reaction, this 2-ketoacid undergoes a metal-dependent reduction by NADPH to yield (R)-2,3-dihydroxy-isovalerate.
  Evidence for the pathway: by sequence model
Step 3 of 4: Dihydroxy-acid dehydratase, gene ilvD, UniProt Q8KTS9, EC 4.2.1.9
  (2R)-2,3-dihydroxy-3-methylbutanoate => 3-methyl-2-oxobutanoate + H2O [RHEA:24809]
  (2R,3R)-2,3-dihydroxy-3-methylpentanoate => (S)-3-methyl-2-oxopentanoate + H2O [RHEA:27694]
  Cofactors: [2Fe-2S] cluster, Mg(2+)
  Function: Functions in the biosynthesis of branched-chain amino acids. Catalyzes the dehydration of (2R,3R)-2,3-dihydroxy-3-methylpentanoate (2,3-dihydroxy-3-methylvalerate) into 2-oxo-3-methylpentanoate (2-oxo-3-methylvalerate) and of (2R)-2,3-dihydroxy-3-methylbutanoate (2,3-dihydroxyisovalerate) into 2-oxo-3-methylbutanoate (2-oxoisovalerate), the penultimate precursor to L-isoleucine and L-valine, respectively.
  Evidence for the pathway: by sequence model
